# PHETA1
Organism: Homo sapiens
Identifier: Q8N4B1
Protein name: Sesquipedalian-1

Regulation collected from pathway and interaction resources:
- Binding partners, no direction known: OCRL [HINT, HuRI, IntAct, LMPID; PMID 21666675, 25107275, 33961781, 35271311, 20133602, 21233288]; PHETA2 [HINT, HuRI; PMID 33961781]; PLEKHJ1 [HINT, HuRI, IntAct; PMID 33961781, 21900206]

Intercellular roles and location: intracellular, transmembrane, transmembrane predicted